A KEGG ortholog group

## Functional classification
KEGG Orthology (KO) > Not Included in Pathway or Brite > Unclassified: signaling and cellular processes > Others

This ortholog is colipase-like protein 2.
KEGG ortholog K25413
Symbol: CLPSL2

## Genes in model organisms
Homo sapiens (human): CLPSL2
Mus musculus (house mouse): Clpsl2
Rattus norvegicus (rat): Clpsl2

## References
Lu X et al. An epididymis-specific secretory protein Clpsl2 critically regulates sperm motility, acrosomal integrity, and male fertility. J Cell Biochem 119:4760-4774 (2018) PMID:29323738
